GALNT10 (UDP-N-acetyl-alpha-D-galactosamine:polypeptide N-acetylgalactosaminyltransferase 10 (GalNAc-T10))
Signalling relations curated in SPIKE. Organism: Homo sapiens.

- Upstream: MIR122 inhibits (-) GALNT10. Luciferase activity assay [Tsai 2009, PMID 19296470]